XB3 (E3 ubiquitin-protein ligase XB3-like)
Oryza sativa Japonica Group, UbiBrowser, known E3 ligase substrates

E3 family: RING

Substrates (1):
- LOC107276510 (receptor kinase-like protein Xa21): PMID 22199232
